# IL16
Type: protein
Organism: Homo sapiens
Identifier: Q14005
Protein name: Pro-interleukin-16

Curated causal relations that act on it:
1. CSNK2A1 (Casein kinase II subunit alpha) up-regulates the activity of IL16 by phosphorylation at Ser743 (MPLQPNAsLNEEEGT).
  Evidence (PMID 12450396; in vitro): We now show that N-terminal to the NLS domain of pro-IL-16 are protein kinase CK2 substrate and cdc2 kinase substrate sites which, along with the NLS, constitute a dual phosphorylation-regulated CcN motif which regulates nuclear localization of pro-IL-16. In addition, we demonstrate that mutation of either site is associated with impairment of the N-terminal domain's ability to induce G(0)/G(1) cell cycle arrest.   Thus, we confirm that the N-terminal (42SLNEE46) sequence of pro-IL-16 is in fact a site for protein kinase CK2 phosphorylation.
2. CSNK2A2 (Casein kinase II subunit alpha') up-regulates the activity of IL16 by phosphorylation at Ser743 (MPLQPNAsLNEEEGT).
  Evidence (PMID 12450396; in vitro): We now show that N-terminal to the NLS domain of pro-IL-16 are protein kinase CK2 substrate and cdc2 kinase substrate sites which, along with the NLS, constitute a dual phosphorylation-regulated CcN motif which regulates nuclear localization of pro-IL-16. In addition, we demonstrate that mutation of either site is associated with impairment of the N-terminal domain's ability to induce G(0)/G(1) cell cycle arrest.   Thus, we confirm that the N-terminal (42SLNEE46) sequence of pro-IL-16 is in fact a site for protein kinase CK2 phosphorylation.
3. ERK1/2 (protein family: MAPK3, MAPK1) up-regulates IL16 by phosphorylation.
  Evidence (PMID 14768064; Homo sapiens, T-lymphocyte; inferred from 70% family members): The precursor form of the cytokine il-16 (proil-16) was shown to be phosphorylated on ser144 in antigen receptor-, sdf1alpha- and il-2-activated t cells. Genetic and pharmacological-inhibitor experiments showed that the phosphorylation of proil-16 is dependent on activation of the kinases erk1/2. Il-16 is secreted by mitogen-activated t cells, and the biochemical link between proil-16 and erk1/2, revealed by studies with pap-1, prompted analysis of the role of map kinases in this response.
4. Gbeta (protein family: GNB5, GNB3, GNB1, GNB2, GNB4) up-regulates IL16 by phosphorylation.
  Evidence (PMID 14768064; Homo sapiens, T-lymphocyte; inferred from 70% family members): The precursor form of the cytokine il-16 (proil-16) was shown to be phosphorylated on ser144 in antigen receptor-, sdf1alpha- and il-2-activated t cells. Genetic and pharmacological-inhibitor experiments showed that the phosphorylation of proil-16 is dependent on activation of the kinases erk1/2. Il-16 is secreted by mitogen-activated t cells, and the biochemical link between proil-16 and erk1/2, revealed by studies with pap-1, prompted analysis of the role of map kinases in this response.
5. MAPK1 (Mitogen-activated protein kinase 1) up-regulates IL16 by phosphorylation at Ser845 (SIRQRISsFETFGSS).
  Evidence (PMID 14768064; Homo sapiens): The precursor form of the cytokine il-16 (proil-16) was shown to be phosphorylated on ser144 . the phosphorylation of proil-16 is dependent on activation of the kinases erk1/2. Il-16 is secreted by mitogen-activated t cells, and the biochemical link between proil-16 and erk1/2, revealed by studies with pap-1, prompted analysis of the role of map kinases in this response.
6. MAPK3 (Mitogen-activated protein kinase 3) up-regulates IL16 by phosphorylation at Ser845 (SIRQRISsFETFGSS).
  Evidence (PMID 14768064; Homo sapiens): The precursor form of the cytokine il-16 (proil-16) was shown to be phosphorylated on ser144 in antigen receptor-, sdf1alpha- and il-2-activated t cells. Genetic and pharmacological-inhibitor experiments showed that the phosphorylation of proil-16 is dependent on activation of the kinases erk1/2. Il-16 is secreted by mitogen-activated t cells, and the biochemical link between proil-16 and erk1/2, revealed by studies with pap-1, prompted analysis of the role of map kinases in this response.